Rps9: innate immunity interactions
Curated in InnateDB. Organism: Mus musculus.

Eed interacts with Rps9 (physical association). coimmunoprecipitation, stem cell, embryo, PMID 24457600; affinity chromatography technology, PMID 24457600